MNXR185990: teichoic acid D-alanine hydrolase

Reaction: D-alanine + [(2-GlcNAc)-Rib-ol-P]n-Gro-P-Gro-P-beta-D-ManNAc-(1->4)-alpha-D-GlcNAc-PP-peptidoglycan = [(4-D-Ala)-(2-GlcNAc)-Rib-ol-P]n-Gro-P-Gro-P-beta-D-ManNAc-(1->4)-alpha-D-GlcNAc-P-peptidoglycan + H2O
Not balanced or not checked.
Compounds:
- D-alanine (MNXM1105731; chebi:57416), C3H7NO2, charge 0, SMILES C[C@@H]([NH3+])C(=O)[O-]
- [(2-GlcNAc)-Rib-ol-P]n-Gro-P-Gro-P-beta-D-ManNAc-(1->4)-alpha-D-GlcNAc-PP-peptidoglycan (MNXM163629; metacycM:CPD-19304), C97H165N18O70P5*, charge -5, SMILES [*]C[C@H](O)[C@H](O)[C@@H](COP(=O)([O-])OC[C@H](O)[C@H](O)[C@@H](COP(=O)([O-])OC[C@@H](O)COP(=O)([O-])OC[C@@H](O)COP(=O)([O-])O[C@H]1[C@H](O)[C@H](NC(C)=O)[C@H](OC2[C@@H](CO)O[C@H](OP(=O)([O-])OC[C@H]3O[C@H](O)[C@H](NC(C)=O)[C@@H](O[C@H](C)C(=O)N[C@@H](C)C(=O)N[C@H](CCC(=O)N[C@@H](CCCCNC(=O)CNC(=O)CNC(=O)CNC(=O)CNC(=O)C[NH3+])C(=O)N[C@H](C)C(=O)N[C@H](C)C(=O)[O-])C(N)=O)[C@@H]3O[C@@H]3O[C@H](CO)[C@@H](O)[C@H](O)[C@H]3NC(C)=O)[C@H](NC(C)=O)[C@H]2O)O[C@@H]1CO)O[C@H]1O[C@H](CO)[C@@H](O)[C@H](O)[C@H]1NC(C)=O)O[C@@H]1O[C@H](CO)[C@@H](O)[C@H](O)[C@H]1NC(C)=O
- [(4-D-Ala)-(2-GlcNAc)-Rib-ol-P]n-Gro-P-Gro-P-beta-D-ManNAc-(1->4)-alpha-D-GlcNAc-P-peptidoglycan (MNXM166814; metacycM:Rbo-P-Teichoic-aureus-peptidoglycan), C100H171N19O71P5*, charge -4, SMILES [*]C[C@H](OC(=O)[C@@H](C)[NH3+])[C@H](O)[C@@H](COP(=O)([O-])OC[C@H](O)[C@H](O)[C@@H](COP(=O)([O-])OC[C@@H](O)COP(=O)([O-])OC[C@@H](O)COP(=O)([O-])O[C@H]1[C@H](O)[C@H](NC(C)=O)[C@H](OC2[C@@H](CO)O[C@H](OP(=O)([O-])OC[C@H]3O[C@H](O)[C@H](NC(C)=O)[C@@H](O[C@H](C)C(=O)N[C@@H](C)C(=O)N[C@H](CCC(=O)N[C@@H](CCCCNC(=O)CNC(=O)CNC(=O)CNC(=O)CNC(=O)C[NH3+])C(=O)N[C@H](C)C(=O)N[C@H](C)C(=O)[O-])C(N)=O)[C@@H]3O[C@@H]3O[C@H](CO)[C@@H](O)[C@H](O)[C@H]3NC(C)=O)[C@H](NC(C)=O)[C@H]2O)O[C@@H]1CO)O[C@H]1O[C@H](CO)[C@@H](O)[C@H](O)[C@H]1NC(C)=O)O[C@@H]1O[C@H](CO)[C@@H](O)[C@H](O)[C@H]1NC(C)=O
- H2O (WATER; mnx:WATER), H2O, charge 0, SMILES [H]O[H]
EC numbers: 3.1.1.103 (teichoic acid D-alanine hydrolase)

The same reaction in each source database:
- ModelSEED rxn44899: H2O + Rbo-P-Teichoic-aureus-peptidoglycan = H+ + D-Alanine + CPD-19304
